Thiamine diphosphate biosynthesis in Chlorobium phaeovibrioides (strain DSM 265 / 1930) (Prosthecochloris vibrioformis (strain DSM 265))

Class: Cofactor biosynthesis

Member: Phosphomethylpyrimidine synthase, gene thiC (Cvib_1273), UniProt A4SFM6, EC 4.1.99.17
  5-amino-1-(5-phospho-beta-D-ribosyl)imidazole + S-adenosyl-L-methionine = 4-amino-2-methyl-5-(phosphooxymethyl)pyrimidine + CO + 5'-deoxyadenosine + formate + L-methionine + 3 H(+) [RHEA:24840]
  Cofactors: [4Fe-4S] cluster
  Function: Catalyzes the synthesis of the hydroxymethylpyrimidine phosphate (HMP-P) moiety of thiamine from aminoimidazole ribotide (AIR) in a radical S-adenosyl-L-methionine (SAM)-dependent reaction.
  Evidence for the pathway: by sequence model
Member: Thiazole synthase, gene thiG (Cvib_1360), UniProt A4SFW2, EC 2.8.1.10
  [ThiS sulfur-carrier protein]-C-terminal-Gly-aminoethanethioate + 2-iminoacetate + 1-deoxy-D-xylulose 5-phosphate = [ThiS sulfur-carrier protein]-C-terminal Gly-Gly + 2-[(2R,5Z)-2-carboxy-4-methylthiazol-5(2H)-ylidene]ethyl phosphate + 2 H2O + H(+) [RHEA:26297]
  Location: Cytoplasm
  Function: Catalyzes the rearrangement of 1-deoxy-D-xylulose 5-phosphate (DXP) to produce the thiazole phosphate moiety of thiamine. Sulfur is provided by the thiocarboxylate moiety of the carrier protein ThiS. In vitro, sulfur can be provided by H(2)S.
  Evidence for the pathway: by sequence model

Sub-pathway: thiamine phosphate from 4-amino-2-methyl-5-diphosphomethylpyrimidine and 4-methyl-5-(2-phosphoethyl)-thiazole
Step 1 of 1: Thiamine-phosphate synthase, gene thiE (Cvib_0943), UniProt A4SEP8, EC 2.5.1.3
  2-[(2R,5Z)-2-carboxy-4-methylthiazol-5(2H)-ylidene]ethyl phosphate + 4-amino-2-methyl-5-(diphosphooxymethyl)pyrimidine + 2 H(+) = thiamine phosphate + CO2 + diphosphate [RHEA:47844]
  2-(2-carboxy-4-methylthiazol-5-yl)ethyl phosphate + 4-amino-2-methyl-5-(diphosphooxymethyl)pyrimidine + 2 H(+) = thiamine phosphate + CO2 + diphosphate [RHEA:47848]
  4-methyl-5-(2-phosphooxyethyl)-thiazole + 4-amino-2-methyl-5-(diphosphooxymethyl)pyrimidine + H(+) = thiamine phosphate + diphosphate [RHEA:22328]
  Cofactors: Mg(2+)
  Evidence for the pathway: by sequence model
